MNXR195150: phospholipase A2

Reaction: 1-Acyl-sn-glycero-3-phosphoethanolamine (MNXM1107783) + (9Z,12Z)-octadecadienoate (MNXM1108069) = 1-Acyl-2-linoleoyl-sn-glycero-3-phosphoethanolamine (MNXM1137473) + H2O (WATER)
Not balanced or not checked.
Compounds:
- 1-Acyl-sn-glycero-3-phosphoethanolamine (MNXM1107783; sabiorkM:7316), C6H13NO7P*, charge 0, SMILES [*]C(=O)OCC(O)COP(=O)(O)OCCN
- (9Z,12Z)-octadecadienoate (MNXM1108069; chebi:30245), C18H31O2, charge -1, SMILES CCCCC/C=C\C/C=C\CCCCCCCC(=O)[O-]
- 1-Acyl-2-linoleoyl-sn-glycero-3-phosphoethanolamine (MNXM1137473; sabiorkM:32131), C24H43NO8P*, charge 0, SMILES [*]C(=O)OC[C@H](COP(=O)([O-])OCC[NH3+])OC(=O)CCCCCCC/C=C\C/C=C\CCCCC
- H2O (WATER; mnx:WATER), H2O, charge 0, SMILES [H]O[H]
EC numbers: 3.1.1.4 (phospholipase A2)

The same reaction in each source database:
- SABIO-RK 15764: H2O + 1-Acyl-2-linoleoyl-sn-glycero-3-phosphoethanolamine = Linoleate + 1-Acyl-sn-glycero-3-phosphoethanolamine
